Organism: Burkholderia thailandensis (strain ATCC 700388 / DSM 13276 / CCUG 48851 / CIP 106301 / E264)

Sub-pathway: AMP from IMP
Step 1 of 2: Adenylosuccinate synthetase, gene purA (BTH_I2245), UniProt Q2SWD3, EC 6.3.4.4
  IMP + L-aspartate + GTP = N(6)-(1,2-dicarboxyethyl)-AMP + GDP + phosphate + 2 H(+) [RHEA:15753]
  Cofactors: Mg(2+)
  Location: Cytoplasm
  Evidence for the pathway: by sequence model

Pathway: AMP biosynthesis via de novo pathway (purine metabolism) in Burkholderia thailandensis (strain ATCC 700388 / DSM 13276 / CCUG 48851 / CIP 106301 / E264).
